Calcium Carbonate
Carassius auratus, Comparative Toxicogenomics Database, MeSH D002119

Calcium Carbonate results in decreased activity of protein:
- G6PD, GSR (PMID 16735067)

Calcium Carbonate results in increased activity of protein:
- SOD1 (PMID 16735067)
